SynGO synapse annotation of Chrm3
GO-CAM causal activity model. Organism: Rattus norvegicus.
Rationale: Fig.6: "Electron micrographs demonstrating the subcellular localization of m3 receptor protein" - "C, m3-immunoreactive dendrite (d) with minimal dendritic label but much more in a spine head (arrow) arising from it. D and E, m3-positive dendritic spines (s) forming asymmetrical synapses with unlabeled axon terminals (a). The upper spine (D) demonstrates intense labeling of the postsynaptic density (arrow). The lower spine (E) contains label that is primarily adjacent to the postsynaptic density (arrow). F and G, m3-immunoreactive myelinated axon (a) and unmyelinated preterminal axon (arrow). Adjacent, unlabeled preterminal axons are evident for comparison (triangles). H and I, m3-positive axon terminals (a) forming asymmetrical synapses with unlabeled dendritic spines (s). In contrast to the other muscarinic subtypes, reaction product (arrows) is distant from the active zones of the synapses." - Based on the known transmembrane topology of the protein, the "integral component of ... membrane" term was chosen.. Experimental description: "Twelve young adult male Sprague-Dawley (Harlan) rats were deeply anesthetized ..."
Gene products: Chrm3

Annotated activities:
1. activity of Chrm3 [PMID 8182478]
   occurs in: postsynaptic density membrane (part of glutamatergic synapse (part of striatum)) [PMID 8182478]